KLK10 (Homo sapiens): relations recorded in Comparative Toxicogenomics Database
Pathway Commons computed the links between genes from records about chemicals. Many just mean that two genes share a chemical or a treatment in the cited papers.

KLK10 has its expression controlled by NOG [PMID 27188386]; PIK3CA [PMID 20453058]; TGFB1 [PMID 30165855].
KLK10 is affected by 17beta-estradiol [PMID 30165855]; 2,3,7,8-tetrachlorodibenzodioxine [PMID 23152189]; 9-cis-retinoic acid [PMID 16800735]; Arsenic [PMID 32525701]; CGP 52608 [PMID 28238834]; Lactic Acid [PMID 30851411]; S-(1,2-dichlorovinyl)-L-cysteine [PMID 35811015]; all-trans-retinoic acid [PMID 16249480, 16800735]; benzo[a]pyrene [PMID 20064835, 27901495]; cadmium atom [PMID 21120746]; calcitriol [PMID 26485663]; cisplatin [PMID 21791302]; crocidolite asbestos [PMID 25351596]; diallyl disulfide [PMID 36758788]; dorsomorphin [PMID 27188386]; entinostat [PMID 26272509, 27188386]; estrogen [PMID 20686372]; fonofos [PMID 22847954]; methylmercury chloride [PMID 28001369]; nickel atom [PMID 25583101]; nickel sulfate [PMID 18651567]; panobinostat [PMID 21791302]; parathion [PMID 22847954]; phenylmercury acetate [PMID 26272509, 27188386]; progesterone [PMID 20686372].
KLK10 is affected by sodium arsenite [PMID 28589171]; sodium dodecyl sulfate [PMID 31734321]; terbufos [PMID 22847954]; triclosan [PMID 30510588]; valproic acid [PMID 25979313]; venlafaxine hydrochloride [PMID 16341940]; zoledronic acid [PMID 24714768].
KLK10 is in a complex with RORA.